Organism: Brucella anthropi (strain ATCC 49188 / DSM 6882 / CCUG 24695 / JCM 21032 / LMG 3331 / NBRC 15819 / NCTC 12168 / Alc 37) (Ochrobactrum anthropi)

Sub-pathway: sulfite from sulfate
Step 1 of 3: Sulfate adenylyltransferase subunit 2, gene cysD (Oant_0200), UniProt A6WVC7, EC 2.7.7.4
  sulfate + ATP + H(+) = adenosine 5'-phosphosulfate + diphosphate [RHEA:18133]
  Evidence for the pathway: by sequence model

Pathway: hydrogen sulfide biosynthesis (sulfur metabolism) in Brucella anthropi (strain ATCC 49188 / DSM 6882 / CCUG 24695 / JCM 21032 / LMG 3331 / NBRC 15819 / NCTC 12168 / Alc 37) (Ochrobactrum anthropi).
